Limonene and pinene degradation

ModelSEED model template for archaea, version 6. Each reaction is followed by the functional roles that bring it into a model.

NAD + Perillyl alcohol <=> NADH + H+ + Perillaldehyde (rxn02772; conditional)
H2O + NAD + Perillaldehyde <=> NADH + 2 H+ + Perillic acid (rxn04234; conditional)
ATP + CoA + H+ + Perillic acid => ADP + Phosphate + Perillyl-CoA (rxn04235; gapfilling)
ATP + CoA + Perillic acid => PPi + AMP + Perillyl-CoA (rxn04236; gapfilling)
alpha-Pinene-oxide <=> cis-2-Methyl-5-isopropylhexa-2,5-dienal (rxn02837; conditional)
H2O + Perillyl-CoA <=> 2-Hydroxy-4-isopropenylcyclohexane-1-carboxyl-CoA (rxn04237; conditional)
H2O + 4-Isopropenyl-2-oxy-cyclohexanecarboxyl-CoA <=> H+ + 3-Isopropenylpimelyl-CoA (rxn04238; conditional)
(1R,4R)-Dihydrocarvone <=> (1S,4R)-Iso-dihydrocarvone (rxn04246; gapfilling)
(1R,4S)-Iso-dihydrocarvone <=> (1S,4S)-Dihydrocarvone (rxn04247; gapfilling)
NADH + O2 + H+ + (+)-Limonene => H2O + NAD + Limonene oxide (rxn04264; conditional)
H2O + Limonene oxide <=> Limonene-1,2-diol (rxn04034; conditional)
NADPH + O2 + (1S,4R)-1-Hydroxy-2-oxolimonene => H2O + NADP + (3R)-3-Isopropenyl-6-oxoheptanoate (rxn04266; conditional)
NADH + O2 + H+ + alpha-Pinene => H2O + NAD + alpha-Pinene-oxide (rxn04269; conditional)
H2O + NAD + cis-2-Methyl-5-isopropylhexa-2,5-dienal <=> NADH + 2 H+ + cis-2-Methyl-5-isopropylhexa-2,5-dienoic acid (rxn04270; conditional)
ATP + CoA + cis-2-Methyl-5-isopropylhexa-2,5-dienoic acid => PPi + AMP + cis-2-Methyl-5-isopropylhexa-2,5-dienoyl-CoA (rxn11668; conditional)
H2O + cis-2-Methyl-5-isopropylhexa-2,5-dienoyl-CoA <=> 3-Hydroxy-2,6-dimethyl-5-methylene-heptanoyl-CoA (rxn04274; conditional)
NAD + 3-Hydroxy-2,6-dimethyl-5-methylene-heptanoyl-CoA <=> NADH + H+ + 2,6-Dimethyl-5-methylene-3-oxo-heptanoyl-CoA (rxn04276; gapfilling)
CoA + 2,6-Dimethyl-5-methylene-3-oxo-heptanoyl-CoA <=> Propionyl-CoA + 3-Isopropylbut-3-enoyl-CoA (rxn04277; conditional)
H2O + 3-Isopropylbut-3-enoyl-CoA => CoA + 2 H+ + 3-Isopropylbut-3-enoic acid (rxn04278; conditional)
H2O + NAD + trans-2-Methyl-5-isopropylhexa-2,5-dienal <=> NADH + 2 H+ + trans-2-Methyl-5-isopropylhexa-2,5-dienoic acid (rxn04271; conditional)
ATP + CoA + trans-2-Methyl-5-isopropylhexa-2,5-dienoic acid => PPi + AMP + trans-2-Methyl-5-isopropylhexa-2,5-dienoyl-CoA (rxn11669; conditional)
H2O + trans-2-Methyl-5-isopropylhexa-2,5-dienoyl-CoA <=> 3-Hydroxy-2,6-dimethyl-5-methylene-heptanoyl-CoA (rxn04275; conditional)